# LexA regulon

Organism: Actinobacillus pleuropneumoniae serovar 7 str. AP76
Source: RegPrecise 3
Regulator type: Transcription factor
Regulation mode: repressor
Size: 9 genes in 7 operons
Method: comparative genomics reconstruction; positions are relative to the first gene's start codon

Regulated operons:
- uvrD. Site: AACTGTATAAACGAACATTA at -38 (score 5.1). Genes: uvrD (APP7_1377): ATP-dependent DNA helicase II.
- recN. Site: TACTGTTCAAAAAAACAGTA at -61 (score 5.6). Genes: recN (APP7_0025): DNA repair protein RecN.
- impA. Sites: TACTGGATATTTTTACAAAA at -101 (score 4.9); CACTGTTTTTTTAATCAGTA at -61 (score 5.1); ACCTGTATAAACACACAGTT at -36 (score 5.5). Genes: impA (APP7_0382): SOS-response transcriptional repressors (RecA-mediated autopeptidases).
- APP7_0845. Site: AACTGTACAAAATATCAGTT at -99 (score 5.4). Genes: APP7_0845: Single-stranded DNA-binding protein.
- lexA-mutH. Sites: TACTGTATATAATAACAAAA at -49 (score 5.3); ATCTGTATATAAAGACAGCG at -28 (score 5). Genes: lexA (APP7_1165): SOS-response repressor and protease LexA (EC 3.4.21.88); mutH (APP7_1166): DNA mismatch repair endonuclease MutH.
- radA. Site: AGCTGTTTATTTACTCAGTA at 44 (score 4.9). Genes: radA (APP7_0940): DNA repair protein RadA.
- recA-recX. Site: AACTGTATAAGTAAACACTA at -86 (score 5.3). Genes: recA (APP7_1202): Recombinase A; recX (APP7_1201): Regulatory protein RecX.

Biological process: SOS response
Effector: DNA damage
Regulator family: LexA
Regulator locus tag: APP7_1165
Regulog: LexA - Pasteurellales
